Pathway figure: Carcinogenic mechanism of 1,2-DCE
Paper: Toward Explainable
Carcinogenicity Prediction: An
Integrated Cheminformatics Approach and Consensus Framework for Possibly
Carcinogenic Chemicals. Huynh Anh Duy, et al. J Chem Inf Model. 2025 Sep 12;65(19). PMC12529778, F20

Caption: Carcinogenic mechanism of 1,2-DCE. CYP2E1-mediated metabolism produces reactive metabolites (chloroacetic acid and 2-chloroethanol), while GST conjugation generates episulfonium ions. Both pathways induce DNA adducts and damage, driving mutagenesis and thereby promoting carcinogenesis
